Organism: Stenotrophomonas maltophilia (strain R551-3)

Member: Ubiquinone/menaquinone biosynthesis C-methyltransferase UbiE, gene ubiE (Smal_3460), UniProt B4SJ34, EC 2.1.1.163, 2.1.1.201
  a 2-demethylmenaquinol + S-adenosyl-L-methionine = a menaquinol + S-adenosyl-L-homocysteine + H(+) [RHEA:42640]
  a 2-methoxy-6-(all-trans-polyprenyl)benzene-1,4-diol + S-adenosyl-L-methionine = a 5-methoxy-2-methyl-3-(all-trans-polyprenyl)benzene-1,4-diol + S-adenosyl-L-homocysteine + H(+) [RHEA:28286]
  Function: Methyltransferase required for the conversion of demethylmenaquinol (DMKH2) to menaquinol (MKH2) and the conversion of 2-polyprenyl-6-methoxy-1,4-benzoquinol (DDMQH2) to 2-polyprenyl-3-methyl-6-methoxy-1,4-benzoquinol (DMQH2).
  Evidence for the pathway: by sequence model

Pathway: ubiquinone biosynthesis (cofactor biosynthesis) in Stenotrophomonas maltophilia (strain R551-3).
